Proteasome-dependent protein degradation via the muscle-specific E3 ligase MuRF1 as induced in various wasting illness, with recognized pharmacological inhibitors also presented
Emerging Strategies Targeting Catabolic Muscle Stress Relief. Mattia Scalabrin, et al. Int J Mol Sci. 2020 Jul;21(13):4681. PMC7369951, F1

Overview of proteasome-dependent protein degradation via the muscle-specific E3 ligase MuRF1 as induced in various wasting illness, with recognized pharmacological inhibitors also presented. The most important proteolytic pathway to mediate muscle atrophy is the ATP-dependent ubiquitin-proteasome system, whereby structural and regulatory proteins are degraded by the 26S proteasome following polyubiquitination that involves activation of E1, E2, and E3 enzymes. MuRF1 (an E3 ligase) plays a fundamental role in tagging proteins with ubiquitin during catabolic conditions, which is activated by various stimuli and signaling pathways that include NFκB and FoxO. A selection of reported pharmacological inhibitors of MuRF1-dependent muscle atrophy are presented along with the study reference. Solid lines indicate a direct effect on the target, while dotted lines indicate a secondary indirect effect. See the main text for full details.
